EC 1.8.99.5: dissimilatory sulfite reductase (BRENDA) (part 1 of 2)
Reaction: a [DsrC protein]-S-sulfanyl-L-cysteine + 2 acceptor + 3 H2O = sulfite + a [DsrC protein]-dithiol + 2 reduced acceptor + 2 H+
Class: Oxidoreductases > Acting on a sulfur group of donors > With unknown physiological acceptors
Synonyms: dSiR, DsrA, DsrAB, DsrC, DsvA, DsvB, hydrogen-sulfide:(acceptor) oxidoreductase, octahaemcytochrome c MccA, PAE2566, SiRA, siroheme sulfite reductase, sulfite reductase
KEGG pathways: Microbial metabolism in diverse environments; Nitrotoluene degradation; Sulfur metabolism

Protein:
- Desulfocurvibacter africanus, Desulfocurvibacter africanus Benghazi, Thermodesulfobacterium commune, Desulfovibrio vulgaris, Desulfovibrio vulgaris Hildenborough, Desulfovibrio desulfuricans, Desulfovibrio desulfuricans Essex, Clostridium pasteurianum, Desulfovibrio vulgaris Miyazaki F, Soil bacterium, Allochromatium vinosum, Candidatus Ruthia magnifica, Candidatus Thiobios zoothamnicoli, Chlorobium limicola, Chlorobium phaeovibrioides, Halochromatium salexigens, Magnetospirillum gryphiswaldense, Pelodictyon luteolum, Archaeoglobus fulgidus, Desulfovibrio vulgaris DSM 644, Chlorobium phaeobacteroides, Chlorobium phaeobacteroides BS1, Chlorobium phaeobacteroides DSM 266, Desulfitobacterium dichloroeliminans, Desulfitobacterium dichloroeliminans LMG P-21439, Desulfosporosinus orientis, Desulfosporosinus orientis DSM 765, Desulfovibrio vulgaris DP4, Thermaerobacter marianensis, Thermaerobacter marianensis AB011495 [Seki 1985, Hatchikian 1983, Lui 1994, Steuber 1995, Wolfe 1994, Harrison 1984, Ogata 2010, Moreau 2010, Ghosh 2015, Marritt 1996, Mori 2013, Duarte 2016, Leavitt 2015, Lee 2014]
- AF_2228 (O28055) (subunit DsrC); Archaeoglobus fulgidus [Mander 2005]
- CNL05500 (Q5K8J1) (Filobasidiella neoformans, serotype D); Cryptococcus neoformans var. neoformans, Cryptococcus neoformans var. neoformans ATCC MYA-565, Cryptococcus neoformans var. neoformans JEC21 [Nguyen 2021]
- dsrA (O33909), dsrB (O33910) (O33909 i.e. subunit DsrA, O33910 i.e. subunit DsrB); Pyrobaculum islandicum [Molitor 1998]
- dsrA (O33998), dsrB (D3RSN2) (O33998, i.e. subunit DsrA, D3RSN2 i.e. subunit DsrB); Allochromatium vinosum, Allochromatium vinosum DSM 180 [Pott 1998]
- dsrA (Q59109), dsrB (Q59110) (Q59109 i.e. subunit DsrA, Q59110 i.e. subunit DsrB); Archaeoglobus fulgidus [Schiffer 2008]
- dsrA-1 (Q8K5E9); Chlorobaculum tepidum, Chlorobaculum tepidum DSM 12025 [Holkenbrink 2011]
- dsvA (P45574); Desulfovibrio vulgaris, Desulfovibrio vulgaris Hildenborough [Oliveira 2008a]
- dsvA (P45574), dsvB (P45575) (P45574 i.e. subunit alpha, P45575 i.e. subunit beta); Desulfovibrio vulgaris, Desulfovibrio vulgaris Hildenborough [Oliveira 2008b]
- mccA (Q7MSJ8); Wolinella succinogenes [Hermann 2015]
- O93650, O93651 (O93650 i.e. subunit DsrA, O93651 i.e. subunit DsrB); Archaeoglobus profundus, Archaeoglobus profundus DSM 5631 [Larsen 1999]
- PAE2566 (Q8ZUX1) (subunit DsrC); Pyrobaculum aerophilum, Pyrobaculum aerophilum DSM 7523 [Cort 2001]
- Q9ZH18, Q9ZH17 (Q9ZH18 i.e. subunit DsrA, Q9ZH17 i.e. subunit DsrB); Desulfofundulus thermocisternus [Larsen 1999]

Reaction and mechanism:
- hydrogen sulfide + a [DsrC protein]-disulfide + 2 acceptor + 3 H2O = sulfite + a [DsrC protein]-dithiol + 2 reduced acceptor + 2 H+ (sulfite is bound at an oxidation state of S1IV and immediately dehydrated. All oxygen atoms are fixed in a tight hydrogen-bonding network, upon transfer of two electrons to yield an S1II state, a second oxygen atom is released as water, but held within the active-site cavity. A further two-electron reduction leads to the S0 state, weakening the remaining S-O bond. With the final transfer of two electrons, the state of sulfide (S2II) is reached and a third water is released, catalytic mechanism overview. The heterobimetallic active-site heme 2 has a Cu(I) ion juxtaposed to a heme c at a Fe-Cu distance of 4.4 A. While the combination of metals is reminiscent of respiratory heme-copper oxidases, the oxidation-labile Cu(I) centre of MccA does not seem to undergo a redox transition during catalysis. Intact MccA tightly binds SO2 at heme 2, a dehydration product of the substrate sulfite that is partially turned over due to photoreduction by X-ray irradiation, yielding the reaction intermediate SO. Structure of sulfite reduction at heme2 of MccA, sulfite binds to the resting state of the enzyme, but the active-site architecture shifts the reversible dehydration equilibrium to SO2 + H2O. Reduction by two electrons occurs through photoreduction in the X-ray beam and leads to release of a second H2O after protonation, with SO remaining bound to the active site. A tight network of hydrogen bonds surrounds the bimetal centre and the bound substrate, holding the reaction products in place. The sulfite substrate only oxidizes half the heme groups of reduced MccA, emphasizing that the total electron charge of the multiheme enzyme is of high relevance for catalysis); Wolinella succinogenes [Hermann 2015]

Natural substrates and products:
- multiheme cytochrome c enzymes catalyse complex-multi-electron redox reactions and bind their substrates through the free electron pairs of a heteroatom to a free coordination position at an active-site hem group. Electrons are then provided or accepted by the tightly coupled chain of heme groups; Wolinella succinogenes [Hermann 2015]
- hydrogen sulfide + a [DsrC protein]-disulfide + acceptor + H2O -> sulfite + a [DsrC protein]-dithiol + reduced acceptor + H+; Desulfovibrio vulgaris, Desulfosporosinus orientis, Chlorobium phaeobacteroides, Thermaerobacter marianensis, Desulfitobacterium dichloroeliminans, Chlorobium phaeobacteroides DSM 266, Desulfovibrio vulgaris DP4, Chlorobium phaeobacteroides BS1, Desulfitobacterium dichloroeliminans LMG P-21439, Desulfosporosinus orientis DSM 765, Desulfovibrio vulgaris Hildenborough, Thermaerobacter marianensis AB011495 [Lee 2014]
- sulfite + 6 ferrocytochrome c + 6 H+ -> sulfide + 6 ferricytochrome c + 3 H2O (overall transfer of 6 electrons during the reaction); Wolinella succinogenes [Hermann 2015]

Substrates and products:
- MccA reduces sulfite, but not arsenate, selenate, selenite, hydroxylamine, hydrazine, fumarate, nitrate, thiosulfate, tetrathionate, polysulfide, or Fe(III). Nitrite is reduced only very slowly to ammonium; Wolinella succinogenes [Hermann 2015]
- no substrates: S3O62-, S2O32-. Methyl viologen is as effective as ferredoxin in coupling the sulfite reductase with hydrogenase while benzyl viologen is only 16% as effective as ferredoxin. No activity is observed with NAD, NADP, FAD or FMN. Varying the substrate concentration [SO 2-] from 1 to 2.5 micromol affects the stoichiometry of the enzyme reaction by alteration of the ratio of H2 uptake to S2- formed from 2.5:1 to 3.1:1; Clostridium pasteurianum [Harrison 1984]
- the enzyme catalyzes the reduction of sulfite to sulfide; Cryptococcus neoformans var. neoformans, Cryptococcus neoformans var. neoformans ATCC MYA-565, Cryptococcus neoformans var. neoformans JEC21 [Nguyen 2021]
- two-state hypothesis for enzyme activity: an active form (DVa) binds and catalyzes substrate reduction, and an inactive form (DVi) exists for the resting enzyme. Only the active form of the enzyme need be considered during steady-state turnover. Determination of the rate constants defining these structural perturbations, from oxidized to reduced and reduced to oxidized states; Desulfovibrio vulgaris, Desulfovibrio vulgaris Hildenborough [Lui 1994]
- hydroxylamine + a [DsrC protein]-dithiol + 2 reduced acceptor + 2 H+ -> ? + a [DsrC protein]-disulfide + 2 acceptor + 3 H2O; Desulfovibrio vulgaris, Desulfovibrio vulgaris Hildenborough [Wolfe 1994]
- hydroxylamine + a [DsrC protein]-dithiol + 2 reduced acceptor + 2 H+ -> ? + a [DsrC protein]-disulfide + 2 acceptor + 3 H2O (product: 50% of the activity with sulfite); Clostridium pasteurianum [Harrison 1984]
- nitrite + a [DsrC protein]-dithiol + 2 reduced acceptor -> ? + a [DsrC protein]-disulfide + 2 acceptor + 2 H2O; Desulfovibrio vulgaris, Desulfovibrio vulgaris Hildenborough [Wolfe 1994]
- nitrite + a [DsrC protein]-dithiol + 2 reduced acceptor -> ? + a [DsrC protein]-disulfide + 2 acceptor + 2 H2O (product: 25% of the activity with sulfite); Clostridium pasteurianum [Harrison 1984]
- SeO32- + a [DsrC protein]-dithiol + 2 reduced methyl viologen + 2 H+ -> HSe- + a [DsrC protein]-disulfide + 2 oxidized methyl viologen + 3 H2O (product: 40% of the activity with sulfite); Clostridium pasteurianum [Harrison 1984]
- sulfite + a [DsrC protein]-dithiol + 2 reduced ferredoxin + 2 H+ -> hydrogen sulfide + a [DsrC protein]-disulfide + 2 oxidized ferredoxin + 3 H2O (product: overall reaction); Desulfovibrio vulgaris, Desulfovibrio vulgaris Hildenborough, Clostridium pasteurianum [Wolfe 1994, Harrison 1984]
- sulfite + a [DsrC protein]-dithiol + reduced methyl viologen -> trithionate + a [DsrC protein]-disulfide + oxidized methyl viologen (product: trithionate is the major product with reduced methyl viologen as electron donor); Thermodesulfobacterium commune [Hatchikian 1983]
- sulfite + a [DsrC protein]-dithiol + reduced methyl viologen -> trithionate + a [DsrC protein]-disulfide + oxidized methyl viologen (product: trithionate is the major product, plus formation of thiosulfate and sulfid); Desulfocurvibacter africanus, Desulfocurvibacter africanus Benghazi [Seki 1985]

Cofactors:
- no activity is observed with NAD, NADP, FAD or FMN; Clostridium pasteurianum [Harrison 1984]
- [4Fe-4S]-center (at least two of three subunits contain two pairs of [Fe4-S4]-centers and siroheme units); Desulfovibrio vulgaris [Wolfe 1994]
- [4Fe-4S]-center (binding of two sirohemes and four [4Fe-4S]-clusters per alpha2beta2 structure); Archaeoglobus profundus, Desulfofundulus thermocisternus [Larsen 1999]
- [4Fe-4S]-center (four centers per enzyme molecule); Thermodesulfobacterium commune [Hatchikian 1983]
- [4Fe-4S]-center (presence of a spin 9/2 iron-sulfur cluster); Desulfovibrio vulgaris [Marritt 1996]
- [4Fe-4S]-center (protein complex contains two siroheme-[4Fe4S] cofactors bound by subunit DsrB, two sirohydrochlorins and two [4Fe-4S]-centers bound by subunit DsrA, and another four [4Fe-4S]-centers in the ferredoxin domains); Desulfovibrio vulgaris [Oliveira 2008b]
- cytochrome c (octaheme cytochrome); Wolinella succinogenes [Hermann 2015]
- heme (octaheme cytochrome, a homotrimer with an unprecedented fold and heme arrangement, as well as a heme bound to a CX15CH motif. The heterobimetallic active-site heme 2 has a Cu(I) ion juxtaposed to a heme c at a Fe-Cu distance of 4.4 A, active-site heme 2 is bound to a canonical CXXCH motif with H306 as a proximal axial ligand. In the CX15CH motif of heme 8, the extended region between the two cysteine residues forms a loop with a short helical turn, in direct vicinity to another loop harbouring the only non-proline cis peptide in the enzyme, between residues G508 and F509. Its formation might require the essential peptidyl isomerase MccB2, and it is presumed to be a prerequisite for correct folding of the loop in the maturation process of heme 8, which is likely to be attached by the dedicated cytochrome c synthase CcsA1. The structure of the CX15CH heme c binding motif disrupts the general parallel/perpendicular heme stacking sequence, and rotates the heme out of plane, possibly to optimize the interaction with the putative electron donor, the iron-sulfur protein MccC); Wolinella succinogenes [Hermann 2015]
- siroheme (at least two of three subunits contain two pairs of [Fe4-S4]-centers and siroheme units); Desulfovibrio vulgaris [Wolfe 1994]
- siroheme (binding of two sirohemes and four [4Fe-4S]-clusters per alpha2beta2 structure); Archaeoglobus profundus, Desulfofundulus thermocisternus [Larsen 1999]
- siroheme (close to 80% of the siroheme moiety in the enzyme is demetallated); Desulfovibrio desulfuricans [Steuber 1995]
- siroheme (cofactor is extensivel demetallated); Desulfovibrio vulgaris [Marritt 1996]
- siroheme (four sirohemes per enzyme molecule); Thermodesulfobacterium commune [Hatchikian 1983]
- siroheme (protein complex contains two siroheme-[4Fe4S] cofactors bound by subunit DsrB, two sirohydrochlorins and two [4Fe-4S]-centers bound by subunit DsrA, and another four [4Fe-4S]-centers in the ferredoxin domains); Desulfovibrio vulgaris [Oliveira 2008b]
- siroheme (protein contains high-spin siroheme); Pyrobaculum islandicum [Molitor 1998]

Metals and ions:
- Cu (the heterobimetallic active-site heme 2 has a Cu(I) ion juxtaposed to a heme c at a Fe-Cu distance of 4.4 A. While the combination of metals is reminiscent of respiratory hemecopper oxidases, the oxidation-labile Cu(I) centre of MccA does not seem to undergo a redox transition during catalysis. The copper-depleted form II of MccA, the absence of the heterometal allows for a binding mode of sulfite that is similar to the one seen in the siroheme-containing enzymes or in NrfA. In the structure of the Cu-containing, high-activity form I of MccA, all 12 monomers in the asymmetric unit have a ligand bound to heme 2); Wolinella succinogenes [Hermann 2015]
- Fe (the heterobimetallic active-site heme 2 has a Cu(I) ion juxtaposed to a heme c at a Fe-Cu distance of 4.4 A); Wolinella succinogenes [Hermann 2015]
- Iron (20 mol of iron per mol of enzyme); Desulfovibrio vulgaris [Marritt 1996]
- Iron (20 to 21 nonheme iron atoms per enzyme molecule); Thermodesulfobacterium commune [Hatchikian 1983]
- Iron (24 mol of iron per mol of enzyme); Desulfovibrio desulfuricans [Steuber 1995]
- Iron (contains 22 non-heme iron atoms per molecule); Pyrobaculum islandicum [Molitor 1998]

Inhibitors (-):
- not inhibitory: iodoacetate; Clostridium pasteurianum [Harrison 1984]
- KCN (1 mM, complete inhibition); Clostridium pasteurianum [Harrison 1984]
- NaN3 (1 mM, 18% inhibition); Clostridium pasteurianum [Harrison 1984]
- Tris/HCl (Tris buffer has an inhibitory effect. Approximately 60% less activity than with phosphate buffer is obtained at pH 7.5); Clostridium pasteurianum [Harrison 1984]

KM:
- 0.028 mM for nitrite (pH 7.6, 22°C); Desulfovibrio vulgaris [Wolfe 1994]
- 0.06 mM for sulfite (pH 7.6, 22°C); Desulfovibrio vulgaris [Wolfe 1994]
- 0.35 mM for sulfite (pH 7.5, 37°C); Clostridium pasteurianum [Harrison 1984]
- 3.1 mM for sulfite (pH 6.0, temperature not specified in the publication); Desulfocurvibacter africanus [Seki 1985]
- 48 mM for hydroxylamine (pH 7.6, 22°C); Desulfovibrio vulgaris [Wolfe 1994]

kcat:
- 0.038 s-1 for nitrite (pH 7.6, 22°C); Desulfovibrio vulgaris [Wolfe 1994]
- 0.31 s-1 for sulfite (pH 7.6, 22°C); Desulfovibrio vulgaris [Wolfe 1994]
- 29 s-1 for hydroxylamine (pH 7.6, 22°C); Desulfovibrio vulgaris [Wolfe 1994]

kcat/KM:
- 0.6 mM-1 s-1 for hydroxylamine (pH 7.6, 22°C); Desulfovibrio vulgaris [Wolfe 1994]
- 1.4 mM-1 s-1 for nitrite (pH 7.6, 22°C); Desulfovibrio vulgaris [Wolfe 1994]
- 5.17 mM-1 s-1 for sulfite (pH 7.6, 22°C); Desulfovibrio vulgaris [Wolfe 1994]

Function:
- anoxically purified MccA exhibits a 2 to 5.5fold higher specific sulfite reductase activity than the enzyme isolated under oxic conditions. Presence of two cysteine residues, C399 and C495, juxtaposed at the distal side of the active-site cavity. The active site is a shallow cavity on the distal side of heme 2, lined by residues K208, Y285, Y301, R366 and K393, which are conserved among MccA orthologues; Wolinella succinogenes [Hermann 2015]
- evolution (MccA belongs to the genetically diverse family of multiheme c enzymes and has eight heme groups covalently attached to conserved heme-binding motifs in the peptide sequence. Multiheme cytochrome c enzymes show a high conservation of heme group arrangements, but not of sequence, with recurring heme-packing motifs that result in either a parallel or a perpendicular packing of two of the moieties. They catalyse complexmulti-electron redox reactions and bind their substrates through the free electron pairs of a heteroatom to a free coordination position at an active-site hem group. Electrons are then provided or accepted by the tightly coupled chain of heme groups); Wolinella succinogenes [Hermann 2015]
- metabolism (the enzyme encoded by MET5 is involved in the sulfur metabolic pathway in the sulfur assimilation of Cryptococcus neoformans, overview. Sulfate is used by the active MET3, MET14, MET5, and MET10 genes in the sulfate assimilation pathway); Cryptococcus neoformans var. neoformans [Nguyen 2021]
- physiological function (in salt marsh sediments exposed to acid mine drainage for over 100 years, recovered dsrAB sequences of dissimilatory sulfite redactase genes from three sites indicate the dominance of a single Desulfovibrio species. Other major sequence clades are related most closely to Desulfosarcina, Desulfococcus, Desulfobulbus, and Desulfosporosinus species. The presence of metal sulfides with low delta34S values relative to delta34S values of pore water sulfate show that sediment sulfate-reducing bacteria populations are actively reducing sulfate under ambient conditions (pH of about 2), although possibly within less acidic microenvironments. Findings imply a highly dynamic microbially mediated cycling of sulfate and sulfide, and thus the speciation and mobility of chalcophilic contaminant metal(loid)s in acid mine drainage-impacted marsh sediments); Soil bacterium [Moreau 2010]
- physiological function (polar insertion mutations immediately upstream of dsrA, and in dsrB, in the gene cluster dsrABEFHCMK lead to an inability of the cells to oxidize intracellularly stored sulfur. The capability of the mutants to oxidize sulfide, thiosulfate and sulfite under photolithoautotrophic conditions is unaltered. Photoorganoheterotrophic growth is also unaffected); Allochromatium vinosum [Pott 1998]
- physiological function (sulfur globule oxidation is strictly dependent on the dissimilatory sulfite reductase system. Deletion of dsrM or dsrT, or the two dsrCABL clusters abolishes sulfur globule oxidation and prevents formation of sulfate from sulfide. The DSR system also seems to be involved in the formation of thiosulfate. The dsr mutants incapable of complete substrate oxidation oxidizes sulfide and thiosulfate about twice as fast as the wild-type, while having only slightly lower growth rates of 7080% of wild-type); Chlorobaculum tepidum [Holkenbrink 2011]
- physiological function (the Epsilonproteobacterium Wolinella succinogenes does not encode a siroheme sulfite reductase and the nrfA gene is not induced during sulfite respiration. Instead, sulfite is reduced by the octaheme c-type cytochrome MccA, with sulfide as the sole product. The enzyme MccA catalyzes the six-electron reduction of sulfite to sulfide, the pivot point of the biogeochemical cycle of the element sulfur for dissimilatory sulfite utilization. It is distinct from known sulfite reductases because it has a substantially higher catalytic activity and a relatively low reactivity towards nitrite); Wolinella succinogenes [Hermann 2015]
- physiological function (the QmoABC membrane complex is essential for efficient electron delivery to AprAB, in order to sustain catalysis. Direct electron transfer occurs AprAB and the QmoABC complex, coupling the quinone-pool to sulfate reduction); Desulfovibrio desulfuricans [Duarte 2016]
- physiological function (the sulfite reductase MET5 gene confers Cys auxotrophy); Cryptococcus neoformans var. neoformans [Nguyen 2021]

Localisation:
- cytoplasm (the sulfur globules of Allochromatium vinosum are located in the extracytoplasmic space whilst the dissimilatory sulfite reductase appear to be either cytoplasmic or membrane-bound); Allochromatium vinosum [Pott 1998]
- membrane; Desulfovibrio desulfuricans [Steuber 1995]
- membrane (the sulfur globules of Allochromatium vinosum are located in the extracytoplasmic space whilst the dissimilatory sulfite reductase appear to be either cytoplasmic or membrane-bound); Allochromatium vinosum [Pott 1998]
- soluble; Desulfovibrio desulfuricans [Steuber 1995]

Variants:
- construction of large scale amounts of random T-DNA-inserted mutants, identification of a knockout mutant DELTAMet5. The DELTAMet5 mutant grows on sulfide but not on either sulfate or sulfite, it also grows well on Cys and homocysteine, but much slower in the presence of Met; Cryptococcus neoformans var. neoformans [Nguyen 2021]

Subunits:
- in the CX15CH motif of heme 8, the extended region between the two cysteine residues forms a loop with a short helical turn, in direct vicinity to another loop harbouring the only non-proline cis peptide in the enzyme, between residues G508 and F509. Its formation might require the essential peptidyl isomerase MccB2, and it is presumed to be a prerequisite for correct folding of the loop in the maturation process of heme 8, which is likely to be attached by the dedicated cytochrome c synthase CcsA1. The structure of the CX15CH heme c binding motif disrupts the general parallel/perpendicular heme stacking sequence, and rotates the heme out of plane, possibly to optimize the interaction with the putative electron donor, the iron-sulfur protein MccC; Wolinella succinogenes [Hermann 2015]
- x * 12700, subunit DsrC, claculated; Pyrobaculum aerophilum [Cort 2001]
- heterodimer; Cryptococcus neoformans var. neoformans [Nguyen 2021]
- heterotetramer (2 * 13400 plus 2 * 28400, SDS-PAGE); Clostridium pasteurianum [Harrison 1984]
- heterotetramer (2 * 48000, alpha-subunit, 2 * 48000, beta-subunit, SDS-PAGE and N-terminal sequencing); Thermodesulfobacterium commune [Hatchikian 1983]
- homotrimer (with an unprecedented fold and heme arrangement, three-dimensional structure analysis); Wolinella succinogenes [Hermann 2015]
- multimer (2 * 50000, alpha-subunit, + 2 * 45000, beta subunit, + 1-3 * 11000, gamma-subunit. The gamma-subunit seems not to be an integral part of the protein); Desulfovibrio desulfuricans [Steuber 1995]
- tetramer (2 * 44200, alpha-subunit, + 2 * 41200, beta-subunit); Pyrobaculum islandicum [Molitor 1998]

Molecular weight:
- 11000 Da (2 * 50000, alpha-subunit, + 2 * 45000, beta subunit, + 1-3 * 11000, gamma-subunit. The gamma-subunit seems not to be an integral part of the protein); Desulfovibrio desulfuricans [Steuber 1995]
- 12700 Da (x * 12700, subunit DsrC, claculated); Pyrobaculum aerophilum [Cort 2001]
- 13400 Da (2 * 13400 plus 2 * 28400, SDS-PAGE); Clostridium pasteurianum [Harrison 1984]
- 165000 Da (PAGE); Pyrobaculum islandicum [Molitor 1998]
- 167000 Da (sedimentation equilibrium centrifugation); Thermodesulfobacterium commune [Hatchikian 1983]
- 170000 Da (gel filtration); Pyrobaculum islandicum [Molitor 1998]
- 200000 Da (gel filtration, both enzyme from membrane and soluble fraction); Desulfovibrio desulfuricans [Steuber 1995]
- 28400 Da (2 * 13400 plus 2 * 28400, SDS-PAGE); Clostridium pasteurianum [Harrison 1984]
- 41200 Da (2 * 44200, alpha-subunit, + 2 * 41200, beta-subunit); Pyrobaculum islandicum [Molitor 1998]
- 44200 Da (2 * 44200, alpha-subunit, + 2 * 41200, beta-subunit); Pyrobaculum islandicum [Molitor 1998]
- 45000 Da (2 * 50000, alpha-subunit, + 2 * 45000, beta subunit, + 1-3 * 11000, gamma-subunit. The gamma-subunit seems not to be an integral part of the protein); Desulfovibrio desulfuricans [Steuber 1995]
- 48000 Da (2 * 48000, alpha-subunit, 2 * 48000, beta-subunit, SDS-PAGE and N-terminal sequencing); Thermodesulfobacterium commune [Hatchikian 1983]
- 50000 Da (2 * 50000, alpha-subunit, + 2 * 45000, beta subunit, + 1-3 * 11000, gamma-subunit. The gamma-subunit seems not to be an integral part of the protein); Desulfovibrio desulfuricans [Steuber 1995]
- 83600 Da (PAGE); Clostridium pasteurianum [Harrison 1984]

pH optimum:
- 5.5-6; Desulfocurvibacter africanus [Seki 1985]
- 6; Thermodesulfobacterium commune [Hatchikian 1983]
- 7.5; Desulfovibrio vulgaris, Archaeoglobus fulgidus [Leavitt 2015]
- 7.5 (phosphate buffer); Clostridium pasteurianum [Harrison 1984]

Temperature optimum:
- 31 °C; Desulfovibrio vulgaris, Archaeoglobus fulgidus [Leavitt 2015]
- 65 °C; Desulfovibrio vulgaris, Archaeoglobus fulgidus [Leavitt 2015]

pI:
- 5.3 (isoelectric focusing); Desulfocurvibacter africanus [Seki 1985]
- 8.4 (isoelectric focusing); Pyrobaculum islandicum [Molitor 1998]

Thermal stability:
- 70 °C (stable up to, rapidly denatures above); Thermodesulfobacterium commune [Hatchikian 1983]

Crystal structure:
- crystal structure at 2 A resolution and comparison with that of the phylogenetically related assimilatory sulfite reductase aSir. Dissimilatory sulfite reductase dSir is organized as a heterotetrameric complex composed of two catalytically independent alphabeta heterodimers. aSir is a monomeric protein built of two fused modules. aSir binds one siroheme-[4Fe-4S] center, dSir harbors two of them within each alphabeta heterodimer. Only one siroheme-[4Fe-4S] center in each alphabeta heterodimer is catalytically active, whereas access to the second one is blocked by a tryptophan residue; Archaeoglobus fulgidus [Schiffer 2008]
- modeling of three dimensional structure of the alpha2beta2 hetero-tetrameric protein complex; Allochromatium vinosum [Ghosh 2015]
- purified enzyme, X-ray diffraction structure determination and analysis at 2.2 A resolution, single-wavelength anomalous dispersion; Wolinella succinogenes [Hermann 2015]
- solution structure of subunit DsrC adopts a fold consisting of an orthogonal helical bundle with a beta-hairpin along one side. The protein contains two disulfide bonds but remains folded following reduction of the disulfides. A conserved cysteine next to the C-terminus is located on a seven-residue C-terminal arm that is not part of the globular protein; Pyrobaculum aerophilum [Cort 2001]
- structure of gamma-subunit DsrC, native protein to 1.12 A, and in complex with tert-butyl hydroperoxide to 2.1 A resolution. The highly conserved C-terminal arm adopts a well-defined conformation. The disulfide bond between Cys77 and Cys85 connects helices alpha3 and alpha4 and presumably plays a structural role to stabilize the protein; Archaeoglobus fulgidus [Mander 2005]
- to 1.37 A resolution, space group P41212, with unit-cell parameters a = b = 163.26, c = 435.32 A. The crystal contains three alpha2beta2gamma2 units per asymmetric unit,; Desulfovibrio vulgaris [Ogata 2010]
- to 2.8 A resolution, space group P21 with unit-cell parameters a = 122.7, b = 119.4 and c = 146.7 A and b =110.0 degrees; Desulfovibrio vulgaris [Oliveira 2008a]

References:
[Seki 1985] Seki, Y.; Nagai, Y.; Ishimoto, M. Characterization of a dissimilatory-type sulfite reductase, desulfoviridin, from Desulfovibrio africanus Benghazi (1985), J. Biochem., 98, 1535-1543.
[Hatchikian 1983] Hatchikian, E.C.; Zeikus, J.G. Characterization of a new type of dissimilatory sulfite reductase present in Thermodesulfobacterium commune (1983), J. Bacteriol., 153, 1211-1220.
[Lui 1994] Lui, S.M.; Cowan, J.A. Conformational gating of the dissimilatory sulfite reductase from Desulfovibrio vulgaris (Hildenborough). Synthesis, characterization, and stopped-flow kinetics studies of 1,5-IAEDANS-labeled desulfoviridin (1994), Biochemistry, 33, 11209-11216.
[Steuber 1995] Steuber, J.; Arendsen, A.F.; Hagen, W.R.; Kroneck, P.M.H. Molecular properties of the dissimilatory sulfite reductase from Desulfovibrio desulfuricans and comparison with the enzyme from Desulfovibrio vulgaris (Hildenborough) (1995), Eur. J. Biochem., 233, 873-879.
[Wolfe 1994] Wolfe, B.M.; Lui, S.M.; Cowan, J.A. Desulfoviridin, a multimeric-dissimilatory sulfite reductase from Desulfovibrio vulgaris (Hildenborough). Purification, characterization, kinetics and EPR studies (1994), Eur. J. Biochem., 223, 79-89.
[Harrison 1984] Harrison, G.; Curle, C.; Laishley, E.J. Purification and characterization of an inducible dissimilatory type sulfite reductase from Clostridium pasteurianum (1984), Arch. Microbiol., 138, 72-78.
[Mander 2005] Mander, G.J.; Weiss, M.S.; Hedderich, R.; Kahnt, J.; Ermler, U.; Warkentin, E. X-ray structure of the gamma-subunit of a dissimilatory sulfite reductase: fixed and flexible C-terminal arms (2005), FEBS Lett., 579, 4600-4604.
[Schiffer 2008] Schiffer, A.; Parey, K.; Warkentin, E.; Diederichs, K.; Huber, H.; Stetter, K.O.; Kroneck, P.M.; Ermler, U. Structure of the dissimilatory sulfite reductase from the hyperthermophilic archaeon Archaeoglobus fulgidus (2008), J. Mol. Biol., 379, 1063-1074.
[Oliveira 2008a] Oliveira, T.F.; Vonrhein, C.; Matias, P.M.; Venceslau, S.S.; Pereira, I.A.; Archer, M. Purification, crystallization and preliminary crystallographic analysis of a dissimilatory sulfite reductase DsrAB in complex with DsrC (2008), J. Struct. Biol., 164, 236-239.
[Oliveira 2008b] Oliveira, T.F.; Vonrhein, C.; Matias, P.M.; Venceslau, S.S.; Pereira, I.A.; Archer, M. The crystal structure of Desulfovibrio vulgaris dissimilatory sulfite reductase bound to DsrC provides novel insights into the mechanism of sulfate respiration (2008), J. Biol. Chem., 283, 34141-34149.
[Ogata 2010] Ogata, H.; Shomura, Y.; Goenka Agrawal, A.; Kaur, A.P.; Gaertner, W.; Higuchi, Y.; Lubitz, W. Purification, crystallization and preliminary X-ray analysis of the dissimilatory sulfite reductase from Desulfovibrio vulgaris Miyazaki F (2010), Acta Crystallogr. Sect. F, 66, 1470-1472.
[Moreau 2010] Moreau, J.W.; Zierenberg, R.A.; Banfield, J.F. Diversity of dissimilatory sulfite reductase genes (dsrAB) in a salt marsh impacted by long-term acid mine drainage (2010), Appl. Environ. Microbiol., 76, 4819-4828.
[Larsen 1999] Larsen, O.; Lien, T.; Birkeland, N.K. Dissimilatory sulfite reductase from Archaeoglobus profundus and Desulfotomaculum thermocisternum: phylogenetic and structural implications from gene sequences (1999), Extremophiles, 3, 63-70.
[Holkenbrink 2011] Holkenbrink, C.; Barbas, S.O.; Mellerup, A.; Otaki, H.; Frigaard, N.U. Sulfur globule oxidation in green sulfur bacteria is dependent on the dissimilatory sulfite reductase system (2011), Microbiology, 157, 1229-1239.
[Ghosh 2015] Ghosh, S.; Bagchi, A. Intermolecular interaction study of dissimilatory sulfite reductase (DsrAB) from sulfur oxidizing proteobacteria Allchromatium vinosum (2015), AIDS Res. Hum. Retroviruses, 340, 19-27.
[Marritt 1996] Marritt, S.J.; Hagen, W.F. Dissimilatory sulfite reductase revisited. The desulfoviridin molecule does contain 20 iron ions, extensively demetallated sirohaem, and an S = 9/2 iron-sulfur cluster (1996), Eur. J. Biochem., 238, 724-727.
[Cort 2001] Cort, J.R.; Mariappan, S.V.; Kim, C.Y.; Park, M.S.; Peat, T.S.; Waldo, G.S.; Terwilliger, T.C.; Kennedy, M.A. Solution structure of Pyrobaculum aerophilum DsrC, an archaeal homologue of the gamma subunit of dissimilatory sulfite reductase (2001), Eur. J. Biochem., 268, 5842-5850.
[Pott 1998] Pott, A.; Dahl, C. Sirohaem sulfite reductase and other proteins encoded by genes at the dsr locus of Chromatium vinosum are involved in the oxidation of intracellular sulfur (1998), Microbiology, 144, 1881-1894.
[Molitor 1998] Molitor, M.; Dahl, C.; Molitor, I.; Schaefer, U.; Speich, N.; Huber, R.; Deutzmann, R.; Trueper, H.G. A dissimilatory sirohaem-sulfite-reductase-type protein from the hyperthermophilic archaeon Pyrobaculum islandicum (1998), Microbiology, 144, 529-541.
[Mori 2013] Mori, Y.; Kataoka, T.; Okamura, T.; Kondo, R. Dominance of green sulfur bacteria in the chemocline of the meromictic Lake Suigetsu, Japan, as revealed by dissimilatory sulfite reductase gene analysis (2013), Arch. Microbiol., 195, 303-312 .
[Duarte 2016] Duarte, A.G.; Santos, A.A.; Pereira, I.A. Electron transfer between the QmoABC membrane complex and adenosine 5-phosphosulfate reductase (2016), Biochim. Biophys. Acta, 1857, 380-386 .
[Leavitt 2015] Leavitt, W.D.; Bradley, A.S.; Santos, A.A.; Pereira, I.A.; Johnston, D.T. Sulfur isotope effects of dissimilatory sulfite reductase (2015), Front. Microbiol., 6, 1392 .
[Lee 2014] Lee, J.; Kim, B.; Ki, M. Construction of aligned database of dsrA, a gene encoding dissimilatory sulfite reductase alpha subunit, for metagenomic studies of sulfate-reducing bacteria (2014), J. Korean Soc. Appl. Biol. Chem., 57, 419-427 .
[Hermann 2015] Hermann, B.; Kern, M.; La Pietra, L.; Simon, J.; Einsle, O. The octahaem MccA is a haem c-copper sulfite reductase (2015), Nature, 520, 706-709 .
[Nguyen 2021] Nguyen, P.T.; Toh-E, A.; Nguyen, N.H.; Imanishi-Shimizu, Y.; Watanabe, A.; Kamei, K.; Shimizu, K. Identification and characterization of a sulfite reductase gene and new insights regarding the sulfur-containing amino acid metabolism in the basidiomycetous yeast Cryptococcus neoformans (2021), Curr. Genet., 67, 115-128 .